Organism: Bos taurus
Type: enzyme
General function: Involved in copper ion binding
Specific function: Binds and deliver cytosolic copper to the copper ATPase proteins. May be important in cellular antioxidant defense (By similarity).

Associated metabolites:
Copper

Protein: Copper transport protein ATOX1 (gene ATOX1, UniProt Q3T0E0, BMDBP01927)